A drug

Properties:
- Formula: C15H19NO2
- Exact mass: 245.1416
- Mol weight: 245.32

Efficacy:
- Hypnotic, Melatonin receptor agonist

Targets:
- MTNR1

Pathways of the targets:
- Neuroactive ligand-receptor interaction (hsa04080)
- Circadian entrainment (hsa04713)

Metabolism:
- Enzyme: CYP3A4, CYP1A2

Class:
- Neuropsychiatric agent
- DG01589  Melatonin receptor agonist
- Metabolizing enzyme substrate
- DG01892  CYP1A2 substrate
- DG01633  CYP3A/CYP3A4 substrate
- DG02913  CYP3A4 substrate

The drug described above: Tasimelteon (USAN/INN)
KEGG drug D09388
Also called: Hetlioz (TN)

Classification:
- Anatomical Therapeutic Chemical (ATC) classification > N NERVOUS SYSTEM > N05 PSYCHOLEPTICS > N05C HYPNOTICS AND SEDATIVES > N05CH Melatonin receptor agonists > N05CH03 Tasimelteon
- USP drug classification > Sleep Disorder Agents > Sleep Promoting Agents > Melatonin Receptor Agonists > Tasimelteon
- Drug groups > Neuropsychiatric agent > DG01589  Melatonin receptor agonist
- Drug groups > Metabolizing enzyme substrate > DG01892  CYP1A2 substrate
- Drug groups > Metabolizing enzyme substrate > DG01633  CYP3A/CYP3A4 substrate > DG02913  CYP3A4 substrate
- Target-based classification of drugs > G Protein-coupled receptors > Rhodopsin family > Melatonin > MTNR1
- New drug approvals in the USA [br08319.html] > New molecular entities and new therapeutic biological products
- New drug approvals in Europe [br08329.html] > European public assessment reports (EPAR) authorised medicine
- New drug approvals in the USA, Europe and Japan [br08328.html] > Approval dates by FDA, EMA and PMDA
- Drug metabolizing enzymes and transporters [br08309.html] > Drug metabolizing enzymes

Comment:
- Treatment of non-24-hour sleep-wake disorder
- ATC code: N05CH03
- Product: D09388<US>

Cross-references:
- CAS: 609799-22-6
- PubChem: 96026068
- LigandBox: D09388
